Causal activity model. Organism: Mus musculus.

1. receptor ligand activity, enabled by Ins1 [sequence orthology: PMID 29512653]
   occurs in: extracellular region [PMID 27055260, PMID 9452465]
   part of: insulin receptor signaling pathway [PMID 20056832]
   directly positively regulates (+) step 3 (Insr insulin receptor activity) [mutant phenotype: PMID 20056832]

2. receptor ligand activity, enabled by Ins2 [sequence orthology: PMID 29512653]
   occurs in: extracellular region [PMID 27055260, PMID 9452465]
   part of: insulin receptor signaling pathway [PMID 20056832]
   directly positively regulates (+) step 3 (Insr insulin receptor activity) [mutant phenotype: PMID 20056832]

3. insulin receptor activity, enabled by Insr [direct assay: PMID 2557333, PMID 35248691]
   occurs in: plasma membrane [PMID 2557333, PMID 35248691]
   part of: insulin receptor signaling pathway [PMID 35248691]
   indirectly positively regulates (+) step 4 (Insr protein tyrosine kinase activity) [direct assay: PMID 17264162]

4. protein tyrosine kinase activity, enabled by Insr [direct assay: PMID 18838380]
   input: Shc1 [PMID 18838380]
   part of: insulin receptor signaling pathway [PMID 18838380]
   directly positively regulates (+) step 5 (Shc1 transmembrane receptor protein tyrosine kinase adaptor activity) [direct assay, mutant phenotype: PMID 20624962, PMID 9199344]

5. transmembrane receptor protein tyrosine kinase adaptor activity, enabled by Shc1 [mutant phenotype: PMID 17264162]
   input: Grb2 [PMID 9199344]
   part of: insulin receptor signaling pathway [PMID 17264162, PMID 20624962]
   directly positively regulates (+) step 6 (Grb2 guanyl-nucleotide exchange factor adaptor activity) [direct assay: PMID 9199344]

6. guanyl-nucleotide exchange factor adaptor activity, enabled by Grb2 [direct assay: PMID 9199344]
   input: Sos1 [PMID 9199344]
   part of: insulin receptor signaling pathway [PMID 8828504]
   directly positively regulates (+) step 7 (Sos1 guanyl-nucleotide exchange factor activity)

7. guanyl-nucleotide exchange factor activity, enabled by Sos1 [mutant phenotype, sequence orthology: PMID 11333268, PMID 29844066]
   part of: insulin receptor signaling pathway [PMID 8828504]
   directly positively regulates (+) step 8 (Hras protein-membrane adaptor activity)

8. protein-membrane adaptor activity, enabled by Hras [direct assay: PMID 16405865]
   part of: insulin receptor signaling pathway [PMID 7829473]
   directly positively regulates (+) step 9 (Raf1 protein serine/threonine kinase activity)

9. protein serine/threonine kinase activity, enabled by Raf1 [mutant phenotype: PMID 18202127, PMID 20056832]
   part of: insulin receptor signaling pathway [PMID 20056832]
   directly positively regulates (+) step 12 (Mapk3 MAP kinase activity) [mutant phenotype: PMID 16887817]; step 10 (Map2k1 MAP kinase kinase activity) [mutant phenotype: PMID 20056832]

10. MAP kinase kinase activity, enabled by Map2k1 [direct assay: PMID 1411546]
   part of: insulin receptor signaling pathway [PMID 17264162]
   directly positively regulates (+) step 11 (Mapk1 MAP kinase activity) [direct assay, sequence orthology: PMID 1411546, PMID 17264162]
   is causally upstream of, positive effect (+) type B pancreatic cell proliferation [mutant phenotype: PMID 18202127]

11. MAP kinase activity, enabled by Mapk1 [direct assay: PMID 1659995]
   part of: insulin receptor signaling pathway [PMID 20056832]

12. MAP kinase activity, enabled by Mapk3 [direct assay: PMID 1717989]
   part of: insulin receptor signaling pathway [PMID 20889126]

Gene products: Grb2, Hras, Ins1, Ins2, Insr, Map2k1, Mapk1, Mapk3, Raf1, Shc1, Sos1

Model: Insulin receptor signaling pathway 1 (Mouse)
Sourced from: R-HSA-74751 and R-HSA-74752